MNXR197016: reaction in the MetaNetX namespace

Reaction: 6-[3-hydroxy-2-(3,5,7-trioxononanoyl)phenyl]-3,5-dioxohexanoate = 12-Deoxyaklanonic acid + H(+) + 2 H2O
Mass and charge balanced.
Compounds:
- 6-[3-hydroxy-2-(3,5,7-trioxononanoyl)phenyl]-3,5-dioxohexanoate (MNXM1368582; seedM:cpd35966), C21H21O9, charge -1, SMILES CCC(=O)C=C(O)CC(=O)CC(=O)C1=C(O)C=CC=C1CC(=O)CC(=O)CC(=O)[O-]
- 12-Deoxyaklanonic acid (MNXM1372265; seedM:cpd09172), C21H16O7, charge -2, SMILES CCC(=O)C=C([O-])C1=C(CC(=O)[O-])C=C2CC3=CC=CC(O)=C3C(=O)C2=C1O
- H(+) (MNXM1; mnx:PROTON), H, charge 1, SMILES [H+]
- H2O (WATER; mnx:WATER), H2O, charge 0, SMILES [H]O[H]

The same reaction in each source database:
- ModelSEED rxn44186: 6-[3-hydroxy-2-(3,5,7-trioxononanoyl)phenyl]-3,5-dioxohexanoate = 2 H2O + 12-Deoxyaklanonic acid
